Pathway figure: Synergistic role of 5-azacytidine and ascorbic acid in directing cardiosphere derived cells to cardiomyocytes in vitro by downregulating Wnt signaling pathway via phosphorylation of Beta-catenin
Paper: Synergistic role of 5-azacytidine and ascorbic acid in directing cardiosphere derived cells to cardiomyocytes in vitro by downregulating Wnt signaling pathway via phosphorylation of β-catenin. Reddy Sailaja Mundre, et al. PLoS One. 2017;12(11):e0188805. PMC5708695, F7

Caption: Aza+AA efficiently differentiated CDCs to cardiomyocyte like cells with distinct upregulation of cardiac specific genes. Wnt pathway was negatively regulated in this process via phosphorylation of β-catenin.
